Kinetic measurements of one enzymatic reaction
Acinetobacter baylyi: homoserine O-succinyltransferase (EC 2.3.1.46), metXS (Q6FEQ3). Source: Parallel evolution of non- homologous isofunctional enzymes in methionine biosynthesis (PMID 28581482).
  - forward direction; recombinant; 25 °C; kcat/Km(Succinyl-CoA) 5500 M^-1 s^-1, kcat 3.42 ± 0.3 s^-1, Km(L-Homoserine) 0.000484 ± 6.5e-05 M, kcat/Km(L-Homoserine) 7100 M^-1 s^-1, Km(Succinyl-CoA) 0.000625 ± 9.8e-05 M
Escherichia coli: homoserine O-succinyltransferase (EC 2.3.1.46), metAS (P07623). Source: Enzyme-catalyzed acylation of homoserine: mechanistic characterization of the Escherichia coli metA-encoded homoserine transsuccinylase (PMID 10572016).
  - forward direction; rate law Ping Pong; recombinant; pH 7.5, 25 °C; concentration(L-Homoserine) 0.0005 to 0.01 M, kcat 24 ± 2 s^-1, Km(L-Homoserine) 0.0016 ± 0.0002 M, concentration(Succinyl-CoA) 5e-05 to 0.001 M, kcat/Km(L-Homoserine) 1.5e+04 M^-1 s^-1, Km(Succinyl-CoA) 0.00017 ± 3e-05 M, kcat/Km(Succinyl-CoA) 1.4e+05 M^-1 s^-1
  - reverse direction; rate law Ping Pong; recombinant; pH 7.5, 25 °C; Km(O-Succinyl-L-homoserine) 0.0035 ± 0.0006 M, concentration(O-Succinyl-L-homoserine) 0.0025 to 0.01 M, concentration(Coenzyme A) 0.00025 to 0.0006 M, Km(Coenzyme A) 0.00064 ± 0.0001 M, kcat 5.23 ± 0.57 s^-1, kcat/Km(Coenzyme A) 8200 M^-1 s^-1, kcat/Km(O-Succinyl-L-homoserine) 1500 M^-1 s^-1
Haemophilus influenzae: homoserine O-succinyltransferase (EC 2.3.1.46), metXA (P45131). Source: Parallel evolution of non- homologous isofunctional enzymes in methionine biosynthesis (PMID 28581482).
  - forward direction
  values for mutant MetX L306R, 25.0 °C: Km(L-Homoserine) 0.004027 M, Km(Succinyl-CoA) 0.001366 M, kcat(L-Homoserine) 2.6 s^-1, kcat(Succinyl-CoA) 2.6 s^-1, kcat/Km(L-Homoserine) 640 M^-1 s^-1, kcat/Km(Succinyl-CoA) 1900 M^-1 s^-1
Schizosaccharomyces pombe: Acyltransferases (EC 2.3.1), cys2 (Q10341). Source: Parallel evolution of non- homologous isofunctional enzymes in methionine biosynthesis (PMID 28581482).
  - forward direction; recombinant; 25 °C; kcat 13.8 ± 2.1 s^-1, concentration(Succinyl-CoA) 0.0005 M, Km(L-Homoserine) 0.738 ± 0.044 M, kcat/Km(L-Homoserine) 19 M^-1 s^-1

Reaction: Succinyl-CoA + L-Homoserine <-> Coenzyme A + O-Succinyl-L-homoserine (SABIO-RK)